gga-miR-3530-5p
Gallus gallus, miRTarBase

Content: experimentally tested microRNA to target interactions; genes are those of the organism named

Repressed targets with strong evidence (1):
- STAT1 (signal transducer and activator of transcription 1): Luciferase reporter assay, Western blotting, qRT-PCR, RNA-seq (site TCGGATGGTGGATCCAGCAGAGAT); PMID 38528779
